An enzyme

Reaction:
  2 NADH + 2 H+ + O2 = 2 NAD+ + 2 H2O

Reactions in KEGG:
  2 NADH + 2 H+ + Oxygen <=> 2 NAD+ + 2 H2O (R10517)

Substrates:
  NADH; H+; O2

Products:
  NAD+; H2O

This enzyme is NADH oxidase (H2O-forming).
EC 1.6.3.4
Class: Oxidoreductases > Acting on NADH or NADPH > With oxygen as acceptor
Systematic name: NADH:oxygen oxidoreductase (H2O-forming)
Also called: H2O-forming NADH oxidase; Nox-2

Comment:
  A flavoprotein (FAD). The bacterium Streptococcus mutans contains two distinct NADH oxidases, a H2O-forming enzyme and a H2O2-forming enzyme (cf. EC 1.6.3.3, NADH oxidase (H2O2-forming)) [1].

Orthologs:
  NADH oxidase (H2O-forming) (nox2, K17869)
  NADH oxidase (H2O-forming) (fprA1_2, K22405)

History:
  EC 1.6.3.4 created 2013

References:
  Schmidt HL et al. Isolation and properties of an H2O-forming NADH oxidase from Streptococcus faecalis. Eur J Biochem 156:149-55 (1986) PMID:3082630
  Higuchi M et al. Identification of two distinct NADH oxidases corresponding to H2O2-forming oxidase and H2O-forming oxidase induced in Streptococcus mutans. J Gen Microbiol 139:2343-51 (1993) PMID:8254304
  Matsumoto J et al. Molecular cloning and sequence analysis of the gene encoding the H2O-forming NADH oxidase from Streptococcus mutans. Biosci Biotechnol Biochem 60:39-43 (1996) PMID:8824824
  Kawasaki S et al. Purification and characterization of an H2O-forming NADH oxidase from Clostridium aminovalericum: existence of an oxygen-detoxifying enzyme in an obligate anaerobic bacteria. Arch Microbiol 181:324-30 (2004) PMID:15014929
  Zhang YW et al. Cloning and characterization of a thermostable H2O-forming NADH oxidase from Lactobacillus rhamnosus. Enzyme Microb Technol 50:255-62 (2012) PMID:22418266
